Organism: Homo sapiens

Complexes listed under this subunit:
- TBPIP/HOP2-MND1 complex: MND1, [this subunit] [CORUM, Compleat, ComplexPortal, hu.MAP, hu.MAP2, hu.MAP3; PMID 16407260, 14755292, 16675459, 24943459]

Subunit: PSMC3IP